EC 4.99.1.12: pyridinium-3,5-bisthiocarboxylic acid mononucleotide nickel chelatase

Other names: P2TMN nickel chelatase
Class: Lyases (EC 4.-.-.-) > Other lyases (EC 4.99.-.-) > Other lyases (EC 4.99.1.-)
Reaction catalysed:
- Ni(II)-pyridinium-3,5-bisthiocarboxylate mononucleotide = pyridinium-3,5-bisthiocarboxylate mononucleotide + Ni(2+)
Rhea reactions: Ni(II)-pyridinium-3,5-bisthiocarboxylate mononucleotide = pyridinium-3,5-bisthiocarboxylate mononucleotide + Ni(2+) (RHEA:54784)
Comments:
- This enzyme, found in Lactobacillus plantarum, is involved in the biosynthesis of a nickel-pincer cofactor.
- It catalyzes the insertion of Ni(2+) into the cofactor forming a covalent bond between a carbon atom and the nickel atom.

Swiss-Prot proteins (20 in 20 organisms):
- Acetivibrio thermocellus (strain ATCC 27405 / DSM 1237 / JCM 9322 / NBRC 103400 / NCIMB 10682 / NRRL B-4536 / VPI 7372) (Clostridium thermocellum): larC (A3DCC8)
- Akkermansia muciniphila (strain ATCC BAA-835 / DSM 22959 / JCM 33894 / BCRC 81048 / CCUG 64013 / CIP 107961 / Muc): larC (B2ULM9)
- Alkaliphilus metalliredigens (strain QYMF): larC (A6TKJ0)
- Clostridium acetobutylicum (strain ATCC 824 / DSM 792 / JCM 1419 / IAM 19013 / LMG 5710 / NBRC 13948 / NRRL B-527 / VKM B-1787 / 2291 / W): larC (Q97KZ2)
- Clostridium kluyveri (strain ATCC 8527 / DSM 555 / NBRC 12016 / NCIMB 10680 / K1): larC (A5N505)
- Corynebacterium efficiens (strain DSM 44549 / YS-314 / AJ 12310 / JCM 11189 / NBRC 100395): larC (Q8FMY8)
- Corynebacterium glutamicum (strain ATCC 13032 / DSM 20300 / JCM 1318 / BCRC 11384 / CCUG 27702 / LMG 3730 / NBRC 12168 / NCIMB 10025 / NRRL B-2784 / 534): larC (Q8NMU4)
- Corynebacterium glutamicum (strain R): larC (A4QGM2)
- Desulfitobacterium hafniense (strain DSM 10664 / DCB-2): larC (B8G2K7)
- Desulfitobacterium hafniense (strain Y51): larC (Q24VE4)
- Geobacillus kaustophilus (strain HTA426): larC (Q5KYI8)
- Lactiplantibacillus plantarum (strain ATCC BAA-793 / NCIMB 8826 / WCFS1) (Lactobacillus plantarum): larC (F9UST1)
- Moorella thermoacetica (strain ATCC 39073 / JCM 9320): larC (Q2RFJ5)
- Nocardioides sp. (strain ATCC BAA-499 / JS614): larC (A1SD28)
- Staphylococcus epidermidis (strain ATCC 12228 / FDA PCI 1200): larC (Q8CTP4)
- Staphylococcus epidermidis (strain ATCC 35984 / DSM 28319 / BCRC 17069 / CCUG 31568 / BM 3577 / RP62A): larC (Q5HRE0)
- Staphylococcus saprophyticus subsp. saprophyticus (strain ATCC 15305 / DSM 20229 / NCIMB 8711 / NCTC 7292 / S-41): larC (Q4A0S3)
- Thermotoga maritima (strain ATCC 43589 / DSM 3109 / JCM 10099 / NBRC 100826 / MSB8): larC (Q9X059)
- Thermotoga petrophila (strain ATCC BAA-488 / DSM 13995 / JCM 10881 / RKU-1): larC (A5INL0)
- Thermotoga sp. (strain RQ2): larC (B1L8M5)
